PI4KA (Homo sapiens): relations recorded in Comparative Toxicogenomics Database
This database curates links between chemicals and genes. Its gene-to-gene pairs are inferred by rule, often only because both genes are linked to the same chemical, so the cited papers may not show a direct effect.

PI4KA has its expression controlled by INS [PMID 28628672].
PI4KA has its state changed by AQP7 [PMID 11972053, 32406909]; AQP9 [PMID 11972053, 19341753, 32406909]; AS3MT [PMID 28537708, 32406909]; CTSL [PMID 23968587, 32406909]; GSTO1 [PMID 16930657, 32406909]; PNP [PMID 12928150, 19248796, 32406909]; SLCO1B1 [PMID 16479312, 32406909].
PI4KA is affected by (+)-catechin [PMID 24763279]; 1,1,1-Trichloro-2-(o-chlorophenyl)-2-(p-chlorophenyl)ethane [PMID 14994277]; 2,2',4,4'-Tetrabromodiphenyl ether [PMID 31675489]; 2,3,7,8-tetrachlorodibenzodioxine [PMID 11007951]; 2,4,6-tribromophenol [PMID 31675489]; 2,4-dibromophenyl 2,4,6-tribromophenyl ether [PMID 31675489]; 2-methylcholine [PMID 21179406]; 3,3',5,5'-tetrabromobisphenol A [PMID 31675489]; 3-isobutyl-1-methyl-7H-xanthine [PMID 28628672]; Arsenic [PMID 25304211]; Arsenic Trioxide [PMID 12852829]; Butylparaben [PMID 17121429]; CGP 52608 [PMID 28238834]; N-methyl-4-phenylpyridinium [PMID 12710931]; aflatoxin B1 [PMID 27153756]; arsenite(3-) [PMID 32406909]; azoxystrobin [PMID 33512557]; bisphenol A [PMID 28628672, 31601247]; bisphenol F [PMID 28628672]; caffeine [PMID 35688186]; cisplatin [PMID 27594783]; coumarin [PMID 35688186]; cycloheximide [PMID 11007951]; cyclosporin A [PMID 25562108]; dexamethasone [PMID 28628672].
PI4KA is affected by fulvestrant [PMID 31601247]; heptachlor [PMID 14994277]; hydrogen peroxide [PMID 21179406]; indometacin [PMID 28628672]; quercetin [PMID 15309432, 35688186]; rofecoxib [PMID 17070997]; rotenone [PMID 33512557]; sodium arsenite [PMID 12760830]; sunitinib [PMID 31533062]; tert-butyl hydroperoxide [PMID 15336504]; valproic acid [PMID 23179753, 29154799].
PI4KA is in a complex with G3BP1; RORA.